A biosynthetic gene cluster
Organism: Actinoplanes sp. ATCC 53533 (NCBI taxon 1288362)
Biosynthetic class: NRPS, Type I (thioesterases AGS77310.1 (Type I); release by hydrolysis)
Locus: KF192710.1. Evidence linking the locus to the compound: Enzymatic assays
Annotation: completeness complete, quality questionable.

Genes, in cluster order
- AGS77300.1 (321 aa, + strand): D-ala-D-ala ligase. predicted role: biosynthetic, additional; domains Dala_Dala_lig_N, Dala_Dala_lig_C
- AGS77301.1 (377 aa, - strand): Integral membrane sensor kinase. predicted role: regulatory
- AGS77302.1 (197 aa, + strand): DD-carboxypeptidase
- AGS77303.1 (578 aa, + strand): Teg18-like protein
- AGS77304.1 (364 aa, + strand): Dyp-type peroxidase
- AGS77305.1 (230 aa, + strand): Two component response regulator. predicted role: regulatory
- AGS77306.1 (350 aa, - strand): D-lactate dehydrogenase. predicted role: biosynthetic, additional; domains 2-Hacid_dh_C
- AGS77307.1 (2084 aa, + strand): NRPS modules 1-2. predicted role: biosynthetic; domain order AMP-binding - PCP - Cglyc - AMP-binding - PCP - Epimerization - TIGR01720
- AGS77308.1 (1369 aa, + strand): NRPS module 3. predicted role: biosynthetic; domain order Cglyc - AMP-binding - PCP - Epimerization
- AGS77309.1 (4071 aa, + strand): NRPS modules 4-6. predicted role: biosynthetic; domain order NRPS-COM_Nterm - Cglyc - AMP-binding - PCP - Epimerization - TIGR01720 - Cglyc - AMP-binding - PCP - Epimerization - TIGR01720 - Cglyc - AMP-binding - PCP
- AGS77310.1 (1870 aa, + strand): NRPS module 7. predicted role: biosynthetic; domain order NRPS-COM_Nterm - Cglyc - AMP-binding - PCP - X - Thioesterase
- AGS77311.1 (356 aa, + strand): Thymidylyltransferase. predicted role: biosynthetic, additional; domains NTP_transf_3
- AGS77312.1 (211 aa, - strand): Epimerase. predicted role: biosynthetic, additional; domains dTDP_sugar_isom
- AGS77313.1 (404 aa, - strand): Methyltransferase
- AGS77314.1 (407 aa, + strand): GtfB glycosyltransferase. role: tailoring (shown by activity assay); domains Glyco_transf_28
- AGS77315.1 (405 aa, + strand): GtfC glycosyltransferase. role: tailoring; domains Glyco_transf_28
- AGS77316.1 (373 aa, + strand): Aminotransferase. predicted role: biosynthetic, additional; domains DegT_DnrJ_EryC1
- AGS77317.1 (464 aa, + strand): NDP hexose dehydratase
- AGS77318.1 (384 aa, + strand): Gtf glycosyltransferase. predicted role: biosynthetic, additional; domains Glyco_transf_28
- AGS77319.1 (661 aa, + strand): ABC transporter. predicted role: transport
- AGS77320.1 (69 aa, + strand): MbtH-like protein. predicted role: biosynthetic, additional
- AGS77321.1 (391 aa, + strand): OxyA monooxygenase. predicted role: biosynthetic, additional; domains p450
- AGS77322.1 (384 aa, + strand): OxyE monooxygenase. predicted role: biosynthetic, additional; domains p450
- AGS77323.1 (398 aa, + strand): OxyB monooxygenase. predicted role: biosynthetic, additional; domains p450
- AGS77324.1 (279 aa, + strand): Sulfotransferase. role: tailoring (shown by activity assay)
- AGS77325.1 (491 aa, + strand): Halogenase. predicted role: biosynthetic, additional; domains Trp_halogenase
- AGS77326.1 (410 aa, + strand): OxyC monooxygenase. predicted role: biosynthetic, additional; domains p450
- AGS77327.1 (444 aa, + strand): Halogenase. predicted role: biosynthetic, additional; domains Trp_halogenase
- AGS77328.1 (530 aa, + strand): beta hydroxylase
- AGS77329.1 (351 aa, + strand): DAHP synthase
- AGS77330.1 (329 aa, + strand): StrR-like transcriptional regulator
- AGS77331.1 (527 aa, - strand): Hydrolase
- AGS77332.1 (267 aa, + strand): Hypothetical protein. predicted role: other
- AGS77333.1 (381 aa, - strand): Hmo
- AGS77334.1 (807 aa, + strand): LuxR-like transcriptional regulator. predicted role: regulatory
- AGS77335.1 (453 aa, + strand): Membrane ion antiporter. predicted role: transport
- AGS77336.1 (439 aa, + strand): HpgT. predicted role: biosynthetic, additional; domain order Aminotran_1_2
- AGS77337.1 (120 aa, + strand): Chorismate mutase
- AGS77338.1 (353 aa, + strand): HmaS
- AGS77339.1 (469 aa, + strand): Pdh. predicted role: other
- AGS77340.1 (374 aa, + strand): DpgA. predicted role: biosynthetic; domains Chal_sti_synt_N, Chal_sti_synt_C
- AGS77341.1 (221 aa, + strand): DpgB. domain order ECH
- AGS77342.1 (433 aa, + strand): DpgC. predicted role: biosynthetic, additional; domain order ECH
- AGS77343.1 (266 aa, + strand): DpgD. predicted role: biosynthetic, additional; domain order ECH
- AGS77344.1 (287 aa, + strand): Hydrolase
- AGS77345.1 (160 aa, + strand): MarR-like transcriptional regulator. predicted role: regulatory

Assembly line
Module 1 on AGS77307.1 (NRPS type1): condensation - adenylation selecting 4-hydroxyphenylglycine [Structure-based inference] - epimerase
Module 2 on AGS77307.1 (NRPS type1): condensation - adenylation selecting tyrosine [Structure-based inference] - epimerase
Module 3 on AGS77308.1 (NRPS type1): condensation - adenylation selecting 3,5-dihydroxyphenylglycine [Structure-based inference]
Module 4 on AGS77309.1 (NRPS type1): condensation - adenylation selecting 4-hydroxyphenylglycine [Structure-based inference [doi:10.1002/cbic.201402179]] - epimerase
Module 5 on AGS77309.1 (NRPS type1): condensation - adenylation selecting 4-hydroxyphenylglycine [Structure-based inference [doi:10.1002/cbic.201402179]] - epimerase
Module 6 on AGS77309.1 (NRPS type1): condensation - adenylation selecting tyrosine [Structure-based inference [doi:10.1002/cbic.201402179]]
Module 7 on AGS77310.1 (NRPS type1): condensation - adenylation selecting 3,5-dihydroxyphenylglycine [Structure-based inference]

References: PMID 25255985, doi:10.1002/cbic.201402179

This cluster makes UK-68,597 (MIBiG BGC0001178).

Compounds
- UK-68,597: C71H63Cl4N7O29S, 1649.2145 Da; SMILES O=C1N[C@@H](C2=CC(O3)=CC(OS(O)(=O)=O)=C2)C(N[C@@H](C(N[C@@H]45)=O)C6=CC(OC7=C(Cl)C=C(C[C@@H]1NC(C(C8=CC3=C(O)C(Cl)=C8)=O)=O)C=C7)=C(O[C@@H]9[C@H](OC%10O[C@@H](C)[C@@H](O)[C@](N)(C)C%10)[C@@H](O)[C@H](O)[C@@H](CO)O9)C(OC%11=CC=C([C@@H](O)[C@H](NC4=O)C(N[C@@H](C(O)=O)C%12=CC(O)=CC(O)=C%12C%13=CC5=CC(Cl)=C%13O)=O)C=C%11Cl)=C6)=O; bioactivity: antibacterial